# ATP1A1
Organism: Homo sapiens
Identifier: P05023
Protein name: Sodium/potassium-transporting ATPase subunit alpha-1

Regulation collected from pathway and interaction resources:
SRC (Proto-oncogene tyrosine-protein kinase Src) acts on ATP1A1 [HINT, PhosphoSite; PMID 21278788, 33961781, 30120256]
MAPK1 (Mitogen-activated protein kinase 1) inhibits ATP1A1 [InnateDB, SIGNOR, iPTMnet; PMID 15069082, 14976217]
PRKCA (Protein kinase C alpha type) inhibits ATP1A1 [NetworKIN, SIGNOR; PMID 17570479, 14976217]
MAPK3 (Mitogen-activated protein kinase 3) acts on ATP1A1 [HPRD, InnateDB, PhosphoPoint; PMID 15069082]
MYC (Myc proto-oncogene protein) activates ATP1A1 [SPIKE; PMID 17093053]
PRKACA (cAMP-dependent protein kinase catalytic subunit alpha) acts on ATP1A1 [PhosphoSite, iPTMnet; PMID 15972390]
PRKCZ (Protein kinase C zeta type) activates ATP1A1 [SIGNOR, iPTMnet; PMID 12671055]
AR (Androgen receptor) regulates transcription of ATP1A1 [HTRIdb; PMID 20610535]
FOXP3 (Forkhead box protein P3) regulates transcription of ATP1A1 [HTRIdb; PMID 20554955]
SP1 (Transcription factor Sp1) induces transcription of ATP1A1 [ExTRI, TFactS; PMID 24219545]
STAT6 (Signal transducer and activator of transcription 6) regulates transcription of ATP1A1 [PAZAR; PMID 21828071]
Phosphorylation at Ser16 by PRKCA [SIGNOR; PMID 14976217]; PRKCZ [SIGNOR; PMID 12671055]; MAPK1 [SIGNOR; PMID 14976217]
Phosphorylation at Tyr149 by SRC [PhosphoSite]
Phosphorylation at Tyr260 by SRC [PhosphoSite]
Phosphorylation at Ser943 by PRKACA [PhosphoSite]
Binding partners, no direction known: ATP1B1 [HINT, IntAct; PMID 21228272, 25012180, 33961781, 35271311, 35803952, 30021884]; CFL1 [HPRD, SPIKE; PMID 11139403, 16713569]; EGFR [HPRD, InnateDB, SPIKE; PMID 16799092, 17145710]; EZH2 [HPRD, SPIKE; PMID 16169070]; FXYD2 [HINT, HPRD; PMID 21228272, 35803952, 11832419]; NDRG1 [HINT, HPRD, SPIKE; PMID 17220478, 35271311, 17145710]; TPT1 [HINT, HPRD, InnateDB, SPIKE; PMID 15383549, 16730713, 21278788]

Intercellular roles and location: cell surface, intracellular, plasma membrane, plasma membrane transmembrane, receptor, transmembrane, transporter
NetPath pathways: Epidermal growth factor receptor (EGFR); T Cell Receptor (TCR); Thyroid-stimulating hormone (TSH)